Pathway: FMN biosynthesis
Organism: Bacillus subtilis (strain 168)

Class: Cofactor biosynthesis

Sub-pathway: FMN from riboflavin (ATP route)
Step 1 of 1: Bifunctional riboflavin kinase/FMN adenylyltransferase, gene ribC (BSU16670), UniProt P54575, EC 2.7.1.26, 2.7.7.2
  riboflavin + ATP = FMN + ADP + H(+) [RHEA:14357]
  FMN + ATP + H(+) = FAD + diphosphate [RHEA:17237]
  Function: Catalyzes the phosphorylation of riboflavin to FMN followed by the adenylation of FMN to FAD.
  Evidence for the pathway: by similarity
